Reaction: H(+) + 3-methylmuconolactone = 3-methyl-cis,cis-muconic acid
Mass and charge balanced.
Compounds:
- H(+) (MNXM1; mnx:PROTON), H, charge 1, SMILES [H+]
- 3-methylmuconolactone (MNXM3181; metacycM:CPD-10824), C7H7O4, charge -1, SMILES CC1=CC(=O)O[C@H]1CC(=O)[O-]
- 3-methyl-cis,cis-muconic acid (MNXM4989; chebi:28958), C7H8O4, charge 0, SMILES CC(/C=C\C(=O)O)=C/C(=O)O

The same reaction in each source database:
- KEGG: 3-Methyl-cis,cis-hexadienedioate <=> 3-Methylmuconolactone
- ModelSEED: H+ + 3-Methyl-cis,cis-muconate = 3-Methylmuconolactone

Names: muconate cycloisomerase; R09229
EC numbers: 5.5.1.1 (muconate cycloisomerase)
Source identifiers: KEGG R09229, ModelSEED rxn16091
MetaNetX MNXR112666
